(+)-secoisolariciresinol (cpd25485) in ModelSEED biochemistry

formula C20H26O6, charge 0, mass 362.0; SMILES COc1cc(C[C@H](CO)[C@@H](CO)Cc2ccc(O)c(OC)c2)ccc1O; InChIKey PUETUDUXMCLALY-HZPDHXFCSA-N

Synonyms: (2S,3S)-2,3-bis(4-hydroxy-3-methoxybenzyl)butane-1,4-diol; 8S,8'S-secoisolariciresinol; SS-secoisolariciresinol

KEGG C20456; MetaCyc CPD-8910; ChEBI 67247

Formed in:
- Justicidin B => (+)-secoisolariciresinol (rxn23025)
- NADPH + H+ + Lariciresinol <=> NADP + (+)-secoisolariciresinol (rxn25069, EC 1.23.1.4, 1.3.1.-)
Consumed in:
- UDP-glucose + (+)-secoisolariciresinol <=> UDP + H+ + (+)-secoisolariciresinol monoglucoside (rxn48152)